Sustained Release of Insulin-Like Growth Factor-1 from Bombyx mori L. Silk Fibroin Delivery for Diabetic Wound Therapy
Sustained Release of Insulin-Like Growth Factor-1 from Bombyx mori L. Silk Fibroin Delivery for Diabetic Wound Therapy. Meng-Jin Lin, et al. Int J Mol Sci. 2021 Jun;22(12):6267. PMC8230471, F8

Schematic representation of insulin-like growth factor 1 (IGF-1) triggering the insulin-like growth factor type 1 receptor (IGF1R)-related signal transduction pathway. Activation of the IGF-1 receptor (IGF1R) triggers several signaling pathways. IGF1R, a tyrosine kinase, auto-phosphorylates multiple cellular proteins, including members of the Shc, Rac, Ras/Raf, and IRS1/IRS2 families. Considering phosphorylation, Shc was activated to regulate Rac and Ras/Raf. The Rac pathway is important for cell migration, while the Ras/Raf pathway is critical for proliferative responses. IRSs interact with signaling molecules, while activation of the PI3K and Akt pathways prevents apoptosis, also triggering protein synthesis.

Automatic matches of the figure's words to Homo sapiens gene names (unchecked): IGF1, IRS1, IRS2, BAD, EGF, MTOR
